Organism: Mus musculus

Ligands in cell-cell communication lists:
Efnb2 (Ephrin-B2): listed by Baccin 2020, Cain 2020, CellChatDB v2, CellTalkDB, ConnectomeDB2025, Ding 2016, LIANA mouse consensus, NicheNet v1, OmniPath ligrecextra, Skelly 2018, Yuzwa 2016; EPHB signalling; cell-cell contact; inferred from the human pair; stimulation; membrane ligand; curators' verdict: correct; PMID 15114347, 9259557, 15777695, 22568954, 8559144, 10066262, 9330863, 24003208, 9576626, 11114742, 23331499
Efnb1 (Ephrin-B1): listed by Baccin 2020, Cain 2020, CellChatDB v2, CellTalkDB, ConnectomeDB2025, Ding 2016, LIANA mouse consensus, NicheNet v1, OmniPath ligrecextra, Skelly 2018; EPHB signalling; cell-cell contact; inferred from the human pair; stimulation; membrane ligand; curators' verdict: correct; PMID 15114347, 15351694, 11114742, 12223469, 15777695, 22568954, 10669731, 11713248, 9330863, 24003208, 9267020, 23331499
Efnb3 (Ephrin-B3): listed by Cain 2020, CellChatDB v2, CellTalkDB, ConnectomeDB2025, Ding 2016, LIANA mouse consensus, NicheNet v1, OmniPath ligrecextra, Skelly 2018, Yuzwa 2016; EPHB signalling; cell-cell contact; PMID 15114347, 11114742, 22568954, 25100946, 24003208, 28589441
Efna3 (Ephrin-A3): listed by Baccin 2020, Cain 2020, CellTalkDB, LIANA mouse consensus, NicheNet v1, OmniPath ligrecextra, Skelly 2018; stimulation; membrane ligand; curators' verdict: not expressed; PMID 9330863
Efna5 (Ephrin-A5): listed by Baccin 2020, Cain 2020, Ding 2016, LIANA mouse consensus, NicheNet v1, OmniPath ligrecextra, Skelly 2018; predicted; membrane ligand; curators' verdict: incorrect; PMID 9245480
Efna1 (Ephrin-A1): listed by Baccin 2020, Cain 2020, LIANA mouse consensus, NicheNet v1, OmniPath ligrecextra, Skelly 2018; predicted; secreted ligand; curators' verdict: incorrect; PMID 8755474, 7973638, 8070404
Efna4 (Ephrin-A4): listed by ConnectomeDB2025, NicheNet v1; inferred from the human pair; predicted; PMID 22568954
Efna2 (Ephrin-A2): listed by NicheNet v1; predicted

Receptor: Ephb1
Protein name: Ephrin type-B receptor 1